Text mining of the figure suggests these Homo sapiens genes: VLDLR, ORAI1, STIM1, NIN

Caption: Lipotoxicity of VLDLs on mediating maladaptation of calcium regulation to derangement of sarcomere proteins in atrial myopathy. In metabolic syndrome (MetS), VLDLs undergo biochemical property changes and become different from VLDLs of normal conditions []. MetS-VLDLs reduce STIM1 expression and enhance O-GlcNAcylation on STIM1 protein. These changes in concert suppress SOCE and the downstream calcineurin–NFAT pathway, resulting in alteration of myofilament protein expression, disruption of sarcomere organization, and atrial myopathy []. The progression of atrial myopathy ultimately leads to atrial fibrillation.
Paper: Very Low-Density Lipoproteins of Metabolic Syndrome Modulates STIM1, Suppresses Store-Operated Calcium Entry, and Deranges Myofilament Proteins in Atrial Myocytes. Yi-Lin Shiou, et al. J Clin Med. 2019 Jun;8(6):881. PMC6617489, F5
Pathway figure: Lipotoxicity of VLDLs on mediating maladaptation of calcium regulation to derangement of sarcomere proteins in atrial myopathy
